Candidate Homo sapiens genes, from OCR of the figure and alias matching: SOD1, SOD2, SOD3, GABPA, NFE2L2, PRRT2, PRKCA, PRKCB, PRKCD, PRKCE, PRKCG, PRKCH, PRKCI, PRKCQ, PRKCZ, PRKD3, DECR1, CYBA, CYBB, DUOX1, DUOX2, NCF1, NCF2, NCF4, NOX1, NOX3, NOX4, NOX5, RAC1

Caption: Pathways of Oxidative Stress in DR. Retinal hyperglycemia triggers multiple mechanisms that culminate in oxidative stress, as described from left to right in the figure. Dysregulated autophagy disrupts retinal antioxidant mechanisms, leading to an imbalance between the production of ROS and antioxidant activity. Hyperglycemia further enhances ROS production and affects various metabolic pathways in the retina, including the polyol pathway, hexosamine pathway, formation of advanced glycation end products (AGEs), and the protein kinase C (PKC) pathway. These pathways promote oxidative stress, and elevated levels of ROS, in turn, further activating these pathways, creating a detrimental cycle of oxidative stress in DR. Additionally, hyperglycemia contributes to mitochondrial dysfunction and endoplasmic reticulum (ER) stress, which perpetuate oxidative stress in the retina. The high levels of oxidative stress result in increased lipid peroxidation, inflammation, and apoptosis of retinal cells, which are characteristic features of DR.
Paper: Aldehyde Dehydrogenase and Aldo-Keto Reductase Enzymes: Basic Concepts and Emerging Roles in Diabetic Retinopathy. Burak Mugdat Karan, et al. Antioxidants (Basel). 2023 Jul;12(7):1466. PMC10376360, F2
Pathway figure: Aldehyde Dehydrogenase and Aldo-Keto Reductase Enzymes: Basic Concepts and Emerging Roles in Diabetic Retinopathy
